Organism: Homo sapiens
Source: CellChatDB complex, role

Members (576):
ABCA1, ACKR1, ACKR2, ACKR3, ACKR4, ACVR2A, ACVR2B, ADCYAP1R1, ADGRA2, ADGRB1, ADGRB2, ADGRB3, ADGRE2, ADGRE5, ADGRG1, ADGRG6, ADGRL1, ADGRL2, ADGRL3, ADIPOR1, ADIPOR2, ADORA1, ADORA2A, ADORA2B, ADORA3, ADRA1A, ADRA1B, ADRA1D, ADRA2A, ADRA2B, ADRA2C, ADRB1, ADRB2, ADRB3, AGTR1, AGTR2, ALCAM, ALK, APLNR, APOBR, AR, AVPR1A, AVPR1B, AVPR2, AXL, BDKRB1, BDKRB2, BSG, C3AR1, C5AR1
CADM1, CADM3, CADM4, CALCR, CALCRL, CAP1, CCKAR, CCKBR, CCR1, CCR10, CCR2, CCR3, CCR4, CCR5, CCR6, CCR7, CCR8, CCR9, CD177, CD200R1, CD209, CD22, CD226, CD244, CD27, CD274, CD28, CD34, CD36, CD38, CD4, CD40, CD44, CD47, CD72, CD74, CD8A, CD8B, CD8B2, CD99, CD99L2, CDH1, CDH11, CDH15, CDH2, CDH3, CDH4, CDH5, CEACAM1, CEACAM5
CEACAM6, CEACAM8, CHRM1, CHRM2, CHRM3, CHRM4, CHRM5, CHRNA1, CHRNA10, CHRNA2, CHRNA3, CHRNA4, CHRNA5, CHRNA6, CHRNA7, CHRNA9, CHRNB1, CHRNB2, CHRNB3, CHRNB4, CHRND, CHRNE, CHRNG, CLDN1, CLDN11, CLDN2, CLDN3, CLSTN1, CLSTN2, CLSTN3, CMKLR1, CMKLR2, CNR1, CNR2, CNTN2, CR2, CRHR1, CRHR2, CSF1R, CSF3R, CTLA4, CX3CR1, CXCR1, CXCR2, CXCR3, CXCR4, CXCR5, CXCR6, CYSLTR1, CYSLTR2
DAG1, DCC, DRD1, DRD2, DRD3, DRD4, DRD5, DSCAM, DSG1, DSG2, DSG3, DSG4, EDA2R, EDAR, EDNRA, EDNRB, EGFR, ENTPD1, EPB41L1, EPHA1, EPHA2, EPHA3, EPHA4, EPHA5, EPHA7, EPHA8, EPHB1, EPHB2, EPHB3, EPHB4, EPHB6, EPOR, ERBB3, ERBB4, ESAM, ESR1, ESR2, F11R, F2R, F2RL1, F2RL2, F2RL3, FAS, FGFR1, FGFR2, FGFR3, FGFR4, FLRT1, FLRT2, FLRT3
FLT1, FLT3, FLT4, FPR1, FPR2, FPR3, FSHR, FZD1, FZD10, FZD2, FZD3, FZD4, FZD5, FZD6, FZD7, FZD8, FZD9, GABBR1, GABBR2, GALR1, GALR2, GALR3, GCGR, GHR, GHRHR, GHSR, GIPR, GJA1, GJA3, GJA5, GJC1, GLG1, GLP1R, GLP2R, GLRA2, GLYCAM1, GNRHR, GP6, GPER1, GPR19, GPR37, GPR37L1, GPR55, GPR83, GRIA1, GRIA2, GRIA3, GRIA4, GRID2, GRIK1
GRIK2, GRIK3, GRM1, GRM2, GRM3, GRM4, GRM5, GRM6, GRM7, GRM8, GRPR, GUCY2C, HAVCR2, HCRTR1, HCRTR2, HRH1, HRH2, HRH3, HRH4, HTR1A, HTR1B, HTR1D, HTR1E, HTR1F, HTR2A, HTR2B, HTR2C, HTR3A, HTR3B, HTR3C, HTR3D, HTR3E, HTR4, HTR5A, HTR6, HTR7, ICOS, IGF1R, IGF2R, IGFLR1, IGSF11, IL13RA1, IL13RA2, IL17RB, IL1R2, IL4R, INSR, ITGAL, JAG1, JAM2
JAM3, KDR, KIR2DL1, KIR2DL2, KIR2DL3, KIR2DS1, KIR2DS4, KIR3DL1, KIR3DL2, KIR3DL3, KIR3DS1, KISS1R, KIT, KLRB1, KLRC1, KLRC2, KLRG1, KLRK1, L1CAM, LEPR, LHCGR, LILRB1, LILRB2, LILRB3, LILRB4, LRP1, LRP8, LRRTM1, LRRTM2, LRRTM3, LRRTM4, LTB4R, LTB4R2, LTBR, MADCAM1, MAG, MARCO, MAS1, MC1R, MC2R, MC3R, MC4R, MC5R, MCAM, MCHR1, MERTK, MET, MPL, MPZ, MPZL1
MRC1, MTNR1A, MTNR1B, NCAM1, NCAM2, NCL, NCR3, NECTIN1, NECTIN2, NECTIN3, NECTIN4, NEGR1, NGFR, NLGN1, NLGN2, NLGN3, NMBR, NMUR1, NMUR2, NOTCH1, NOTCH2, NOTCH3, NOTCH4, NPBWR1, NPFFR1, NPFFR2, NPR1, NPR2, NPR3, NPSR1, NPY1R, NPY2R, NPY4R, NPY5R, NPY6R, NR1H2, NR1H3, NR1H4, NR1I2, NR3C1, NR3C2, NRCAM, NTNG1, NTNG2, NTRK1, NTRK2, NTRK3, NTSR1, NTSR2, OCLN
OPRD1, OPRK1, OPRL1, OPRM1, OXTR, P4HB, PARD3, PCDHA1, PCDHA10, PCDHA11, PCDHA12, PCDHA13, PCDHA2, PCDHA3, PCDHA4, PCDHA5, PCDHA6, PCDHA7, PCDHA8, PCDHA9, PCDHAC1, PCDHAC2, PCDHB1, PCDHB10, PCDHB11, PCDHB12, PCDHB13, PCDHB14, PCDHB15, PCDHB16, PCDHB2, PCDHB3, PCDHB4, PCDHB5, PCDHB6, PCDHB7, PCDHB8, PCDHB9, PCDHGA1, PCDHGA10, PCDHGA11, PCDHGA12, PCDHGA2, PCDHGA3, PCDHGA4, PCDHGA5, PCDHGA6, PCDHGA7, PCDHGA8, PCDHGA9
PCDHGB1, PCDHGB2, PCDHGB3, PCDHGB4, PCDHGB5, PCDHGB6, PCDHGB7, PCDHGC3, PCDHGC4, PCDHGC5, PDCD1, PDGFRA, PDGFRB, PECAM1, PGR, PILRA, PILRB, PLAUR, PLXNA1, PLXNA2, PLXNA3, PLXNA4, PLXNB1, PLXNB2, PLXNB3, PLXNC1, PLXND1, PODXL, PPARA, PPARD, PPARG, PRLHR, PRLR, PROCR, PROKR1, PROKR2, PTGDR, PTGDR2, PTGER1, PTGER2, PTGER3, PTGER4, PTGFR, PTGIR, PTH1R, PTH2R, PTPRC, PTPRD, PTPRF, PTPRM
PTPRS, PTPRZ1, PVR, QRFPR, ROBO1, ROBO2, RORA, RORB, RORC, RXFP1, RXFP2, RXFP3, RXFP4, SCTR, SDC1, SDC2, SDC3, SDC4, SELE, SELL, SELP, SORL1, SORT1, SPN, SSTR1, SSTR2, SSTR3, SSTR4, SSTR5, STRA6, SV2A, SV2B, SV2C, TACR1, TACR2, TACR3, TBXA2R, TEK, TGFBR2, THRA, THRB, TIGIT, TLR4, TMEM219, TMIGD3, TNFRSF10A, TNFRSF11A, TNFRSF11B, TNFRSF12A, TNFRSF13B
TNFRSF13C, TNFRSF14, TNFRSF17, TNFRSF18, TNFRSF1A, TNFRSF1B, TNFRSF21, TNFRSF25, TNFRSF4, TNFRSF8, TNFRSF9, TREML2, TRHR, TSHR, TYRO3, UNC5A, UNC5B, UNC5C, UNC5D, UTS2R, VCAM1, VDR, VIPR1, VIPR2, VLDLR, XCR1

Category: receptor